Polyamines biosynthetic pathway
Polyamine Metabolism in Fungi with Emphasis on Phytopathogenic Species. Laura Valdés-Santiago, et al. J Amino Acids. 2012;2012:837932. PMC3432380, F1

Polyamines biosynthetic pathway. (a) Comparison between biosynthetic pathways present in fungi and plants. (b) Polyamine retroconversion mechanism in fungi. Bold letters indicate products of the metabolic pathways in fungi. Italic letters indicate the enzymes that mediate the chemical reaction. Capital letters indicate products of the metabolic pathway exclusive in plants.
